Operon: uxaB
Organism: Escherichia coli K-12 MG1655
Source: RegulonDB 14.5
Location: 1609229-1610680, reverse strand
Promoter sequences: the transcription start is the capital letter

Genes in order:
1. uxaB (b1521): tagaturonate reductase

Transcription units:
- uxaB, from promoter uxaBp (sigma70), start -40 from uxaB, sequence catcaggagttgatcaaaacaggggttcggcgtattaaagtttgctaacctgtcgtaccaAttcaaacaggttgtatgact; activated by CRP-cyclic-AMP, Fur, [2Fe-2S] cluster; repressed by ExuR. Weak evidence, PMID 6296052.
- uxaB. Weak evidence, PMID 6296052, 6357945.
